MNXR204285: reaction in the MetaNetX namespace

Reaction: UDP + GT1c = UDP-alpha-D-galactose + GT2
Not balanced or not checked.

The same reaction in each source database:
- VMH B3GALT44g: UDP-D-galactose(2-) + GT2 => h + UDP + GT1c
- VMH HMR_0857: UDP-D-galactose(2-) + GT2 => h + UDP + GT1c
